N(7)-methylguanine-tRNA biosynthesis in Bacillus cereus (strain ATCC 14579 / DSM 31 / CCUG 7414 / JCM 2152 / NBRC 15305 / NCIMB 9373 / NCTC 2599 / NRRL B-3711)

Class: tRNA modification

Member: tRNA (guanine-N(7)-)-methyltransferase, gene trmB (BC_4696), UniProt P59717, EC 2.1.1.33
  guanosine(46) in tRNA + S-adenosyl-L-methionine = N(7)-methylguanosine(46) in tRNA + S-adenosyl-L-homocysteine [RHEA:42708]
  Evidence for the pathway: by sequence model
